Reaction: malonyl-CoA (MNXM1106093) + quercetin 3-O-beta-D-glucofuranoside (MNXM731495) = quercetin 3-O-(6-O-malonyl-beta-D-glucoside) (MNXM1366997) + H(+) (MNXM1) + CoA (MNXM727276)
Mass and charge balanced.
Compounds:
- malonyl-CoA (MNXM1106093; chebi:57384), C24H33N7O19P3S, charge -5, SMILES CC(C)(COP(=O)([O-])OP(=O)([O-])OC[C@H]1O[C@@H](N2C=NC3=C2N=CN=C3N)[C@H](O)[C@@H]1OP(=O)([O-])[O-])[C@@H](O)C(=O)NCCC(=O)NCCSC(=O)CC(=O)[O-]
- quercetin 3-O-beta-D-glucofuranoside (MNXM731495; chebi:28299), C21H20O12, charge 0, SMILES O=C1C(O[C@@H]2O[C@H]([C@H](O)CO)[C@H](O)[C@H]2O)=C(C2=CC(O)=C(O)C=C2)OC2=C1C(O)=CC(O)=C2
- quercetin 3-O-(6-O-malonyl-beta-D-glucoside) (MNXM1366997; chebi:169948), C24H20O15, charge -2, SMILES O=C([O-])CC(=O)OC[C@H]1O[C@@H](OC2=C(C3=CC=C(O)C(O)=C3)OC3=C(C2=O)C(O)=CC([O-])=C3)[C@H](O)[C@@H](O)[C@@H]1O
- H(+) (MNXM1; mnx:PROTON), H, charge 1, SMILES [H+]
- CoA (MNXM727276; chebi:57287), C21H32N7O16P3S, charge -4, SMILES CC(C)(COP(=O)([O-])OP(=O)([O-])OC[C@H]1O[C@@H](N2C=NC3=C2N=CN=C3N)[C@H](O)[C@@H]1OP(=O)([O-])[O-])[C@@H](O)C(=O)NCCC(=O)NCCS

The same reaction in each source database:
- ModelSEED: Malonyl-CoA + Isotrifoliin = CoA + Quercetin 3-O-malonylglucoside

Names: malonyl-CoA:flavonol-3-O-beta-D-glucoside 6''-O-malonyltransferase; R06797; flavonol-3-O-beta-glucoside O-malonyltransferase
EC numbers: 2.3.1.116 (flavonol-3-O-beta-glucoside O-malonyltransferase)
Source identifiers: ModelSEED rxn04612
MetaNetX MNXR152432
